A human signalling or metabolic network element (an asterisk marks a variant)

## Definition
GH // GHR* // JAK2 -> STAT5

## Steps
(1) GH (GH1, GH2) has lost its interaction with GHR*.
(2) GHR* has lost its interaction with JAK2.
(3) JAK2 activates STAT5 (STAT5A, STAT5B).

## Variants
2690v1 (GHR*)  GHR mutation

## Genes
GH1; growth hormone 1 (GeneID 2688)
GH2; growth hormone 2 (GeneID 2689)
GHR; growth hormone receptor (GeneID 2690)
JAK2; Janus kinase 2 (GeneID 3717)
STAT5A; signal transducer and activator of transcription 5A (GeneID 6776)
STAT5B; signal transducer and activator of transcription 5B (GeneID 6777)

This network is Mutation-inactivated GHR to GH-Jak-STAT signaling pathway.
KEGG network element N00909, Homo sapiens
Type: Variant

## Network maps
GHRH-GH-IGF signaling (nt06324)

## Diseases
Laron syndrome (H02037)

## References
Pilecka I et al. Growth hormone signalling: sprouting links between pathways, human genetics and therapeutic options. Trends Endocrinol Metab 18:12-8 (2007) doi:10.1016/j.tem.2006.11.004
Bartke A and Quainoo N. Impact of Growth Hormone-Related Mutations on Mammalian Aging. Front Genet 9:586 (2018) doi:10.3389/fgene.2018.00586
Amselem S et al. Molecular basis of inherited growth hormone resistance in childhood. Baillieres Clin Endocrinol Metab 10:353-69 (1996) PMID:8853444
Guevara-Aguirre J et al. Growth hormone receptor deficiency is associated with a major reduction in pro-aging signaling, cancer, and diabetes in humans. Sci Transl Med 3:70ra13 (2011) doi:10.1126/scitranslmed.3001845
